Ortholog: tylactone synthase 4
KEGG ortholog K24557
Symbol: tylG4

Reactions catalysed
* 5 Methylmalonyl-CoA + 2 Malonyl-CoA + (2S)-Ethylmalonyl-CoA + 7 NADPH + 7 H+ <=> 8 CoA + Tylactone + 8 CO2 + 3 H2O + 7 NADP+ (R06448)

Pathways
* Biosynthesis of 12-, 14- and 16-membered macrolides (map00522)
* Type I polyketide structures (map01052)
* Metabolic pathways (map01100)

Modules
* Tylosin biosynthesis, methylmalonyl-CoA + malonyl-CoA => tylactone => tylosin (M00773)

Functional classification
* KEGG Orthology (KO) > Brite Hierarchies > Protein families: metabolism > Polyketide biosynthesis proteins
* Polyketide biosynthesis proteins > Polyketide synthase (PKS) > Modular type I PKS > cis-AT PKS > Tylactone synthase

References
* Rawlings BJ. Type I polyketide biosynthesis in bacteria (part B). Nat Prod Rep 18:231-81 (2001) doi:10.1039/B100191O
* Butler AR et al. Impact of thioesterase activity on tylosin biosynthesis in Streptomyces fradiae. Chem Biol 6:287-92 (1999) doi:10.1016/S1074-5521(99)80074-X
